*Fatty Acid Degradation in Trypanosoma cruzi Dm28c
Subsystem of iIS312, a genome-scale metabolic model of Trypanosoma cruzi Dm28c. It holds 15 reactions and 10 genes.

reaction | equation | compartment | EC | gene rule | PMID
3-hydroxyacyl-CoA dehydrogenase (acetoacetyl-CoA) | Acetoacetyl-CoA + H+ + NADH ⇌ S 3 Hydroxybutyryl CoA + NAD+ | mitochondria | - | TCDM_04758 | -
Acyl-CoA dehydrogenase (16:0) | FAD + Palmitoyl-CoA (n-C16:0CoA) → FADH2 + Trans-Hexadec-2-enoyl-CoA | mitochondria | - | TCDM_06407 or TCDM_14107 | -
Tetradecanoyl-CoA dehydrogenase | FAD + Tetradecanoyl-CoA (n-C14:0CoA) → FADH2 + Trans Tetradec 2 enoyl CoA | mitochondria | - | TCDM_06407 or TCDM_14107 | -
Dodecanoyl-CoA dehydrogenase | Dodecanoyl CoA n C120CoA + FAD → Trans Dodec 2 enoyl CoA + FADH2 | mitochondria | - | TCDM_06407 or TCDM_14107 | -
Decanoyl-CoA dehydrogenase | Decanoyl CoA + FAD → Trans Dec 2 enoyl CoA + FADH2 | mitochondria | - | TCDM_06407 or TCDM_14107 | -
Octanoyl-CoA dehydrogenase | FAD + Octanoyl-CoA (n-C8:0CoA) → FADH2 + Trans Oct 2 enoyl CoA | mitochondria | - | TCDM_06407 or TCDM_14107 | -
Hexanoyl-CoA dehydrogenase | FAD + Hexanoyl-CoA (n-C6:0CoA) → FADH2 + Trans Hex 2 enoyl CoA | mitochondria | - | TCDM_06407 or TCDM_14107 | -
Butyryl-CoA dehydrogenase | Butanoyl-CoA + FAD → Trans But 2 enoyl CoA + FADH2 | mitochondria | - | TCDM_06407 or TCDM_14107 | -
Fatty acid  CoA ligase  hexadecanoate | ATP C10H12N5O13P3 + CoA + Hexadecanoate (n-C16:0) ⇌ AMP C10H12N5O7P + Palmitoyl-CoA (n-C16:0CoA) + Diphosphate | cytosol | 6.2.1.3 | TCDM_06202 or TCDM_06206 or TCDM_06208 or TCDM_06209 or TCDM_07463 or TCDM_07762 or TCDM_11993 | -
Fatty-acid--CoA ligase (gamla) | ATP C10H12N5O13P3 + CoA + Gamma linolenic acid 183 ⇌ AMP C10H12N5O7P + Gamma Linoyl CoA n C1836 9 12CoA + Diphosphate | cytosol | - | TCDM_06202 or TCDM_06206 or TCDM_06208 or TCDM_06209 or TCDM_07463 or TCDM_07762 or TCDM_11993 | -
Fatty-acid--CoA ligase (alpla) | Alpha linolenic acid 183 + ATP C10H12N5O13P3 + CoA ⇌ Alpha Linoyl CoA n C1839 12 15CoA + AMP C10H12N5O7P + Diphosphate | cytosol | - | TCDM_06202 or TCDM_06206 or TCDM_06208 or TCDM_06209 or TCDM_07463 or TCDM_07762 or TCDM_11993 | -
Fatty acid  CoA ligase  tetradecanoate | ATP C10H12N5O13P3 + CoA + Tetradecanoate (n-C14:0) ⇌ AMP C10H12N5O7P + Diphosphate + Tetradecanoyl-CoA (n-C14:0CoA) | cytosol | - | TCDM_06202 or TCDM_06206 or TCDM_06208 or TCDM_06209 or TCDM_07463 or TCDM_07762 or TCDM_11993 | -
Fatty acid  CoA ligase  octadecanoate | ATP C10H12N5O13P3 + CoA + Octadecanoate (n-C18:0) ⇌ AMP C10H12N5O7P + Diphosphate + Stearyl CoA n C180CoA | cytosol | 6.2.1.3 | TCDM_06202 or TCDM_06206 or TCDM_06208 or TCDM_06209 or TCDM_07463 or TCDM_07762 or TCDM_11993 | -
Fatty-acid--CoA ligase (octadecenoate) | ATP C10H12N5O13P3 + CoA + Octadecenoate (n-C18:1) ⇌ AMP C10H12N5O7P + Oleoyl CoA n C1819CoA + Diphosphate | cytosol | - | TCDM_06202 or TCDM_06206 or TCDM_06208 or TCDM_06209 or TCDM_07463 or TCDM_07762 or TCDM_11993 | -
Fatty-acid--CoA ligase (octadecynoate) | ATP C10H12N5O13P3 + CoA + Octadecadienoate n C182 ⇌ AMP C10H12N5O7P + Linoleoyl CoA n C1829 12CoA + Diphosphate | cytosol | - | TCDM_06202 or TCDM_06206 or TCDM_06208 or TCDM_06209 or TCDM_07463 or TCDM_07762 or TCDM_11993 | -